Relations of Homo sapiens 4-hydroxybenzoate in Recon X, through Pathway Commons
These relations were computed from reaction records, so a cited paper may support only one of the underlying steps.

4-hydroxybenzoate is used to produce 4-hydroxy-3-all-trans-decaprenylbenzoic acid [PMID 1965190, 7380842, 15153069].